Pathway: N-acetylmuramate degradation
Organism: Escherichia coli O45:K1 (strain S88 / ExPEC)

Class: Amino-sugar metabolism

Member: N-acetylmuramic acid 6-phosphate etherase, gene murQ (ECS88_2616), UniProt B7MHT0, EC 4.2.1.126
  N-acetyl-D-muramate 6-phosphate + H2O = N-acetyl-D-glucosamine 6-phosphate + (R)-lactate [RHEA:26410]
  Evidence for the pathway: by sequence model
